The Novel Acetylcholine Receptor Chaperone (NACHO) Family (TC 8.A.179)

Transporter Classification Database family. Class 8: Accessory Factors Involved in Transport; subclass 8.A: Auxiliary transport proteins.

The Novel Acetylcholine Receptor Chaperone (NACHO) Family NACHO (TMEM35A) is a molecular chaperone that mediates the proper assembly and functional expression of nicotinic acetylcholine receptors (nAChRs) throughout the brain (Gu et al. 2016, Rex et al. 2017, Kweon et al. 2020). It is essential for the proper folding, assembly, function and surface trafficking of alpha-7 (CHRNA7), alpha-4-beta-2, alpha-3-beta-2 and alpha-3-beta-4 receptors (Gu et al. 2016, , Matta et al. 2017, Deshpande et al. 2020, Kweon et al. 2020). It stably associates with ribophorin-1 (RPN1) and ribophorin-2 (RPN2) (components of the oligosaccharyl transferase (OST) complex; TC# 9.B.142.3.17) and with calnexin (CANX; TC# 8.A.165), all of which are critical for NACHO-mediated effects on CHRNA7 assembly and function. NACHO facilitates the proper folding and assembly of alpha-6-beta-2 and alpha-6-beta-2-beta-3 receptors and acts at early stages of the nAChRs subunit assembly (Matta et al. 2017). It promotes the expression of the alpha-42:beta-23 stoichiometric form over the alpha-43:beta-22 form (Mazzaferro et al. 2021).